Ortholog: ubiquitin-like protein ATG12
KEGG ortholog K08336
Symbol: ATG12

## Pathways
  FoxO signaling pathway (map04068)
  Autophagy - other (map04136)
  Autophagy - yeast (map04138)
  Autophagy - animal (map04140)
  Phagosome (map04145)
  NOD-like receptor signaling pathway (map04621)
  RIG-I-like receptor signaling pathway (map04622)
  Shigellosis (map05131)

## Functional classification
  KEGG Orthology (KO) > Brite Hierarchies > Protein families: genetic information processing > Membrane trafficking
  KEGG Orthology (KO) > Brite Hierarchies > Protein families: genetic information processing > Ubiquitin system
  KEGG Orthology (KO) > Brite Hierarchies > Protein families: genetic information processing > Mitochondrial biogenesis
  Membrane trafficking > Autophagy > Autophagosome formation proteins > Atg12 conjugation proteins
  Ubiquitin system > Ubiquitins and ubiquitin-like proteins > Ubiquitin-like proteins (UBLs)
  Mitochondrial biogenesis > Mitochondrial quality control factors > Mitophagy factors > Autophagy-related proteins

## Genes in model organisms
  Homo sapiens (human): ATG12
  Mus musculus (house mouse): Atg12
  Drosophila melanogaster (fruit fly): Atg12
  Caenorhabditis elegans (nematode): lgg-3
  Saccharomyces cerevisiae (budding yeast): ATG12
  Arabidopsis thaliana (thale cress): ATG12A, APG12B
  Rattus norvegicus (rat): Atg12
  Danio rerio (zebrafish): atg12
  Schizosaccharomyces pombe (fission yeast): atg12
  Oryza sativa japonica (Japanese rice): APG12

## References
  Radoshevich L et al. ATG12 conjugation to ATG3 regulates mitochondrial homeostasis and cell death. Cell 142:590-600 (2010) doi:10.1016/j.cell.2010.07.018
  Mizushima N et al. A new protein conjugation system in human. The counterpart of the yeast Apg12p conjugation system essential for autophagy. J Biol Chem 273:33889-92 (1998) PMID:9852036
